MNXR130951: alcohol dehydrogenase

Reaction: NADH (MNXM10) + 2-phenylpropanal (MNXM116994) + H(+) (MNXM1) = 2-Phenyl-1-propanol (MNXM116977) + NAD(+) (MNXM8)
Mass and charge balanced.
Compounds:
- NADH (MNXM10; chebi:57945), C21H27N7O14P2, charge -2, SMILES NC(=O)C1=CN([C@@H]2O[C@H](COP(=O)([O-])OP(=O)([O-])OC[C@H]3O[C@@H](N4C=NC5=C4N=CN=C5N)[C@H](O)[C@@H]3O)[C@@H](O)[C@H]2O)C=CC1
- 2-phenylpropanal (MNXM116994; chebi:149463), C9H10O, charge 0, SMILES CC(C=O)C1=CC=CC=C1
- H(+) (MNXM1; mnx:PROTON), H, charge 1, SMILES [H+]
- 2-Phenyl-1-propanol (MNXM116977; chebi:193640), C9H12O, charge 0, SMILES CC(CO)C1=CC=CC=C1
- NAD(+) (MNXM8; chebi:57540), C21H26N7O14P2, charge -1, SMILES NC(=O)C1=CC=C[N+]([C@@H]2O[C@H](COP(=O)([O-])OP(=O)([O-])OC[C@H]3O[C@@H](N4C=NC5=C4N=CN=C5N)[C@H](O)[C@@H]3O)[C@@H](O)[C@H]2O)=C1
EC numbers: 1.1.1.1 (alcohol dehydrogenase)

The same reaction in each source database:
- SABIO-RK 11958: NADH + H+ + 2-Phenylpropionaldehyde = NAD+ + 2-Phenylpropanol
